vanillin and vanillate degradation II (MetaCyc pathway; reactions matched in BKMS-react)

- benzaldehyde dehydrogenase (NAD+) (EC 1.2.1.28) [Homo sapiens ALDH1A1, ALDH1B1, ALDH3A1, ALDH3B1; Mus musculus Aldh1a1, Aldh1b1, Aldh3a1, Aldh3b1; Bacillus subtilis subsp. subtilis str. 168 yfmT]; aryl-aldehyde dehydrogenase (EC 1.2.1.29); aldehyde dehydrogenase (NAD+) (EC 1.2.1.3) [Homo sapiens ALDH1A1, ALDH1B1, ALDH3A2, ALDH3B2, ALDH7A1, ALDH9A1, ALDH2; Mus musculus Aldh1a1, Aldh1a7, Aldh1b1, Aldh3a2, Aldh3b2, Aldh3b3, Aldh7a1, Aldh9a1, Aldh2; Saccharomyces cerevisiae S288C ALD2, ALD3, HFD1; Arabidopsis thaliana ALDH22A1, ALDH2B4, ALDH2B7, ALDH2C4, ALDH3F1, ALDH3H1, ALDH3I1, ALDH7B4; Bacillus subtilis subsp. subtilis str. 168 ywdH, aldX, dhaS, aldY]; 4-hydroxybenzaldehyde dehydrogenase (NAD+) (EC 1.2.1.64) [Saccharomyces cerevisiae S288C HFD1]; vanillin dehydrogenase (EC 1.2.1.67) [Bacillus subtilis subsp. subtilis str. 168 yfmT]; benzaldehyde dehydrogenase (NADP+) (EC 1.2.1.7) [Homo sapiens ALDH3A1, ALDH3B1; Mus musculus Aldh3a1, Aldh3b1]: vanillin + NAD+ + H2O = vanillate + NADH + H+
   note: natural substrates
   ids: KEGG R05699; MetaCyc 1.2.1.67-RXN; BRENDA BR22618
- vanillate monooxygenase (EC 1.14.13.82): vanillate + O2 + NADH + H+ = 3,4-dihydroxybenzoate + NAD+ + H2O + formaldehyde
   note: natural substrates
   ids: KEGG R05274; MetaCyc RXN-10891; BRENDA BR47607
Gene names in square brackets are Swiss-Prot proteins with that EC number.